Organism: Nitrobacter winogradskyi (strain ATCC 25391 / DSM 10237 / CIP 104748 / NCIMB 11846 / Nb-255)

Member: Elongation factor P, gene efp (Nwi_1643), UniProt Q3SS37
  Location: Cytoplasm
  Function: Involved in peptide bond synthesis. Stimulates efficient translation and peptide-bond synthesis on native or reconstituted 70S ribosomes in vitro. Probably functions indirectly by altering the affinity of the ribosome for aminoacyl-tRNA, thus increasing their reactivity as acceptors for peptidyl transferase.
  Evidence for the pathway: by sequence model

Pathway: polypeptide chain elongation (protein biosynthesis) in Nitrobacter winogradskyi (strain ATCC 25391 / DSM 10237 / CIP 104748 / NCIMB 11846 / Nb-255).
